Organism: Mus musculus

Components:
Bik (Bcl-2-interacting killer, UniProt O70337)
Bcl2l2 (Bcl-2-like protein 2, UniProt P70345)

Evidence: biological system reconstruction evidence based on orthology evidence used in manual assertion (ECO:0005544)

Complex: BIK:BCL-w complex
Complex Portal accession: CPX-310
Also called: BIK-BCL2L2 complex

Binding of BCL2L2 inhibits the pro-apoptotic activity of BIK.

Properties: An intact BH3 motif is required for the pro-apoptotic activity of BIK. The BH1 and BH2 motifs of BCL2L2 form a hydrophobic groove which acts as a docking site for the BH3 domain of BIK.

Gene Ontology: Bcl-2 family protein complex (GO:0097136); regulation of apoptotic process (GO:0042981)